Compound: Glucuronoxylan D-glucuronate
KEGG compound C03866
Also called: Glucuronoxylan

Properties:
- Formula: (C21H32O18)n

Reactions:
- S-Adenosyl-L-methionine + Glucuronoxylan D-glucuronate <=> S-Adenosyl-L-homocysteine + Glucuronoxylan 4-O-methyl-D-glucuronate (R04332, EC 2.1.1.112)

Cross-references:
- PubChem: 6601
